Tra2a (MGI:MGI:1933972)
GO-CAM causal activity model. Organism: Mus musculus.

Annotated activities:
- Tra2a has RNA binding [PMID 11401487]
- Tra2a acts causally upstream of or within positive regulation of mRNA splicing, via spliceosome (input Tra2a) [PMID 22194695]
Other statements:
- Tra2a (located in nucleus) [PMID 11401487]